Organism: Homo sapiens

Complexes listed under this subunit:
HT_SC_Cluster166: ENDOG, ELAC2, ELAC1, [this subunit] [Compleat]
[this subunit] x2 [PDB; PDB:7r6t, PDB:9fxn, PDB:5t5c, PDB:5t3v, PDB:5zki, PDB:7r6v, PDB:5t40, PDB:6iid]

Subunit: EXOG